KCNS3 (Homo sapiens): relations recorded in Comparative Toxicogenomics Database
Pathway Commons computed the links between genes from records about chemicals. Many just mean that two genes share a chemical or a treatment in the cited papers.

KCNS3 has its expression controlled by NOG [PMID 27188386].
KCNS3 is affected by (+)-catechin [PMID 24763279]; 17beta-estradiol [PMID 31614463]; 4,4'-sulfonyldiphenol [PMID 31601247]; Arsenic Trioxide [PMID 26705709]; N(alpha)-methyl-L-tryptophan [PMID 31054353]; S-(1,2-dichlorovinyl)-L-cysteine [PMID 35811015]; aflatoxin B1 [PMID 22100608]; aristolochic acid A [PMID 33212167]; benzo[a]pyrene [PMID 27901495]; bisphenol A [PMID 31601247]; butanal [PMID 26079696]; cadmium sulfate [PMID 18654764]; calcitriol [PMID 16002434]; cisplatin [PMID 27392435]; cobalt dichloride [PMID 18654764]; copper(II) sulfate [PMID 19549813]; dorsomorphin [PMID 27188386]; entinostat [PMID 27188386]; fonofos [PMID 22847954]; fulvestrant [PMID 31601247]; genistein [PMID 26865667]; lead(II) chloride [PMID 18654764]; parathion [PMID 22847954]; pentanal [PMID 26079696]; perfluorohexanesulfonic acid [PMID 25812627].
KCNS3 is affected by perfluorooctane-1-sulfonic acid [PMID 25812627]; progesterone [PMID 21795739]; silicon dioxide [PMID 25895662]; sodium arsenite [PMID 34032870, 37682722]; temozolomide [PMID 31758290]; terbufos [PMID 22847954]; trichostatin A [PMID 24935251, 26272509, 27188386]; valproic acid [PMID 19101580, 23179753, 24935251, 25979313, 26272509, 27188386 and 1 more]; vorinostat [PMID 18769122, 27188386]; zoledronic acid [PMID 24714768].